ACOX2: pathway-derived functional interactions
Reactome functional interaction network. Organism: Homo sapiens.

ACOX2 is acted on by [expression control] PPARA.
ACOX2 is functionally linked, without direction, to [same complex, shared input] PEX10, PEX12, PEX13, PEX14, PEX2, PEX5.